Glucocorticoid- and LABA-mediated inhibition of proinflammatory signaling in airway fibroblasts/myofibroblasts
Chemocentric Informatics Analysis: Dexamethasone Versus Combination Therapy for COVID-19. Rima Hajjo, et al. ACS Omega. 2020 Nov 24;5(46):29765-29779. PMC7689662, F3

Glucocorticoid- and LABA-mediated inhibition of proinflammatory signaling in airway fibroblasts/myofibroblasts. This map is generated using MetaCore’s Pathway Map Creator starting with an already existing map to focus on GCR and beta-2 adrenergic receptor. B: binding; IE: influence on expression; TR: transcription regulation; and red arrows for inhibition, green arrows for activation, gray arrows for unspecified action, violet text boxes for normal process, pink text boxes for pathological processes, blue text boxes for notes, and starred network objects refer to groups or complex processes.
